Relations of Homo sapiens ITGA3 in Comparative Toxicogenomics Database, through Pathway Commons
This database curates links between chemicals and genes. Its gene-to-gene pairs are inferred by rule, often only because both genes are linked to the same chemical, so the cited papers may not show a direct effect.

ITGA3 has its expression controlled by INS [PMID 28628672]; NAT10 [PMID 35877022]; NOG [PMID 27188386]; PICART1 [PMID 33656867]; TNF.
ITGA3 is affected by 17beta-estradiol [PMID 16912569, 20226447]; 2,3,7,8-tetrachlorodibenzodioxine [PMID 23152189, 26290441]; 3'-amino-3'-deoxy-N(6),N(6)-dimethyladenosine [PMID 11274237, 15197181]; 3-isobutyl-1-methyl-7H-xanthine [PMID 28628672]; 5-aza-2'-deoxycytidine [PMID 23300844]; CGP 52608 [PMID 28238834]; Copper [PMID 20971185, 24690739, 30911355]; Glyphosate [PMID 31295307]; ML-7 [PMID 14691950]; Manganese [PMID 17175027]; N-nitrosodiethylamine [PMID 21527772]; S-(1,2-dichlorovinyl)-L-cysteine [PMID 35811015]; Selenium [PMID 19244175]; Vanadium [PMID 19000753]; Vitamin E [PMID 19244175]; Y-27632 [PMID 14691950]; Zinc deficiency [PMID 19071009]; acrolein [PMID 32699268]; acrylamide [PMID 32763439]; aflatoxin B1 [PMID 20106945, 22100608, 27153756, 30157460]; all-trans-retinol [PMID 17241391]; alpha-pinene [PMID 32699268]; aluminium oxide [PMID 19464052]; belinostat [PMID 27188386]; benzo[a]pyrene [PMID 20106945, 22610609, 27901495, 32234424].
ITGA3 is affected by benzo[e]pyrene [PMID 30157460]; bis(2-ethylhexyl) phthalate [PMID 31163220]; bisphenol A [PMID 28628672]; cadmium atom [PMID 22562489]; calcitriol [PMID 21592394, 26485663]; cannabinoid [PMID 31250491]; carmustine [PMID 15980968]; chelator [PMID 30911355]; chloropicrin [PMID 26352163]; cisplatin [PMID 23300844, 25450742]; cyclosporin A [PMID 20106945, 25562108]; dexamethasone [PMID 28628672]; dioxygen [PMID 17175027]; disulfiram [PMID 24690739]; dorsomorphin [PMID 27188386]; doxorubicin [PMID 29803840]; ethyl trans-caffeate [PMID 24892518]; ethylparaben [PMID 37690743]; folic acid [PMID 16361273]; hydrogen peroxide [PMID 12419474]; indometacin [PMID 28628672]; ivermectin [PMID 32959892]; lead(0) [PMID 28903495]; lipopolysaccharide [PMID 35811015]; lucanthone [PMID 21148553].
ITGA3 is affected by manganese(II) chloride [PMID 17175027]; methapyrilene [PMID 30157460]; methotrexate [PMID 21678067]; ozone [PMID 32699268]; paracetamol [PMID 22230336, 29067470]; phenylmercury acetate [PMID 27188386]; progesterone [PMID 20226447]; propanal [PMID 26079696]; ribonucleotide; rotenone [PMID 29955902]; silicon dioxide [PMID 25895662]; sunitinib [PMID 31533062]; tamibarotene [PMID 17229644]; temozolomide [PMID 31758290]; testosterone [PMID 21592394]; tetracycline [PMID 28882639]; triclosan [PMID 30510588]; tris(2-butoxyethyl) phosphate [PMID 29024780]; troglitazone [PMID 19140230, 25572481]; valproic acid [PMID 29154799]; volatile organic compound [PMID 32699268].
ITGA3 is in a complex with ITGB1 [PMID 3546305, 9360995, 10811835, 11358957, 12297042, 14681455 and 2 more]; RORA.